References for The Light-driven Anion-translocating Molecular Machine (LAMM) Family (TC 3.F.1)

Liu, S., H. Liu, J. Jiang, G. Liu, and J. Liu. (2025). Molecular machines for transmembrane ion transport. Chem Commun (Camb). [Epub: Ahead of Print]
Qu, H.T., A.P. Demchenko, I.O. Koshevoy, and P.T. Chou. (2025). Ion Translocation Driven by Electric Field Generated in Excited-State Reactions. Acc Chem Res 58: 2760-2769.